Consequences of endoplasmic reticulum stress response pathway
New Hope for Pancreatic Ductal Adenocarcinoma Treatment Targeting Endoplasmic Reticulum Stress Response: A Systematic Review. Nuria Garcia-Carbonero, et al. Int J Mol Sci. 2018 Sep;19(9):2468. PMC6165247, F1

Consequences of endoplasmic reticulum stress response pathway. Unfolded protein accumulation and other stress conditions such as hypoglycemia and hypoxia cause the unbinding of GRP78 from ATF6α, PERK, and IRE1. These three factors activate different signalling pathways that lead to survival or to apoptosis. UP: Unfolded proteins; ER: Endoplasmic reticulum; ERSR: Endoplasmic reticulum stress response; VEGF: vascular endothelial growth factor; AKT: AKT serine/threonine kinase; ATF4: activating transcription factor 4; CHOP: CCAAT/enhancer binding protein (C/EBP)-homologous protein; JNK: c-Jun N-terminal kinase; EIF2: eukaryotic initiation factor 2; XBP1: transcription factor X-box 1.

Text mining of the figure suggests these Homo sapiens genes: MTOR, RHEB, ATF4, XBP1
